Target: MS4A18
Organism: Homo sapiens
Identifier: Q3C1V0
Protein name: Membrane-spanning 4-domains subfamily A member 18

Regulation collected from pathway and interaction resources:
1. AR (Androgen receptor) regulates transcription of MS4A18 [HTRIdb; PMID 20610535]

Intercellular roles and location: transmembrane